integrin beta 3
KEGG ortholog K06493
Symbol: ITGB3, CD61

## Pathways
  Virion - Herpesvirus (map03266)
  Rap1 signaling pathway (map04015)
  Hormone signaling (map04081)
  Phagosome (map04145)
  Efferocytosis (map04148)
  PI3K-Akt signaling pathway (map04151)
  Osteoclast differentiation (map04380)
  Focal adhesion (map04510)
  ECM-receptor interaction (map04512)
  IgSF CAM signaling (map04517)
  Integrin signaling (map04518)
  Platelet activation (map04611)
  Neutrophil extracellular trap formation (map04613)
  Hematopoietic cell lineage (map04640)
  Regulation of actin cytoskeleton (map04810)
  Cytoskeleton in muscle cells (map04820)
  Thyroid hormone signaling pathway (map04919)
  Human cytomegalovirus infection (map05163)
  Human papillomavirus infection (map05165)
  Herpes simplex virus 1 infection (map05168)
  Proteoglycans in cancer (map05205)
  MicroRNAs in cancer (map05206)
  Hypertrophic cardiomyopathy (map05410)
  Arrhythmogenic right ventricular cardiomyopathy (map05412)
  Dilated cardiomyopathy (map05414)
  Fluid shear stress and atherosclerosis (map05418)

## Diseases
  Allograft rejection (H00083)
  Glanzmann thrombasthenia (H00226)
  Bleeding disorder platelet-type (H01235)
  Myocardial infarction (H01730)
  Macrothrombocytopenia (H01740)
  Fetomaternal alloimmune thrombocytopenia (H02979)

## Functional classification
  KEGG Orthology (KO) > Brite Hierarchies > Protein families: genetic information processing > Membrane trafficking
  KEGG Orthology (KO) > Brite Hierarchies > Protein families: signaling and cellular processes > Exosome
  KEGG Orthology (KO) > Brite Hierarchies > Protein families: signaling and cellular processes > Cell adhesion molecules
  KEGG Orthology (KO) > Brite Hierarchies > Protein families: signaling and cellular processes > CD molecules
  Membrane trafficking > Endocytosis > Phagocytosis > Integrins (complement receptors)
  Exosome > Exosomal proteins > Exosomal proteins of haemopoietic cells  (B-cell, T-cell, DC-cell, reticulocyte, and mast cell)
  Cell adhesion molecules > Integrins > Integrin beta subunits
  CD molecules > Proteins

## Genes in model organisms
  Homo sapiens (human): ITGB3
  Mus musculus (house mouse): Itgb3
  Rattus norvegicus (rat): Itgb3
  Danio rerio (zebrafish): itgb3b, itgb3a

## Cross-references
  TC: 9.B.87.1

## References
  Fitzgerald LA et al. Protein sequence of endothelial glycoprotein IIIa derived from a cDNA clone. Identity with platelet glycoprotein IIIa and similarity to "integrin". J Biol Chem 262:3936-9 (1987) PMID:3494014
  Kumar CS et al. Cloning and characterization of a novel integrin beta3 subunit. J Biol Chem 272:16390-7 (1997) PMID:9195946
